# EMX2
Organism: Homo sapiens
Identifier: Q04743
Protein name: Homeobox protein EMX2

Regulation collected from pathway and interaction resources:
NFYA+NFYB+NFYC complex activates EMX2 [SPIKE; PMID 15647281]
HOXA10 (Homeobox protein Hox-A10) inhibits (majority of sources) or activates EMX2 [ARACNe-GTEx, ExTRI, GEREDB, RegNetwork, SIGNOR, TRED, TRRUST, DoRothEA confidence A; PMID 12482956, 15126568, 15494461, 17350963, 21757506]
CTNNB1 (Catenin beta-1) induces transcription of EMX2 [TFactS; PMID 17693601]
PAX6 (Paired box protein Pax-6) represses transcription of EMX2 [Pavlidis2021; PMID 26138486]
PBX2 (Pre-B-cell leukemia transcription factor 2) induces transcription of EMX2 [SIGNOR, TRRUST, DoRothEA confidence D; PMID 15494461]
hsa-miR-135a-3p targets the mRNA of EMX2 [miRTarBase; PMID 33987360]
Binding partners, no direction known: EIF4E [HPRD, SPIKE; PMID 15247416, 17145710]

Intercellular roles and location: intracellular